Organism: Homo sapiens

Components:
1. zinc(2+) (CHEBI:29105)
2. CSTF2 (Cleavage stimulation factor subunit 2, UniProt P33240)
3. SYMPK (Symplekin, UniProt Q92797)
4. CPSF2 (Cleavage and polyadenylation specificity factor subunit 2, UniProt Q9P2I0)
5. CPSF3 (Cleavage and polyadenylation specificity factor subunit 3, UniProt Q9UKF6)

EC: 3.1.27
Evidence: biological system reconstruction evidence based on inference from background scientific knowledge used in manual assertion (ECO:0005547)
References: PMID 32029631, PMID 34230059, PMID 23071092

Complex: Histone pre-RNA core cleavage complex
Complex Portal accession: CPX-2694
Also called: HCC complex

Endonuclease complex required for processing of mRNA precursors in a U7 snRNP (U7 machinery) for replication-dependent histone pre-mRNAs which are cleaved at the 3' end but not polyadenylated. The cleavage reaction depends on U7 snRNP complex (CPX-2705) and on CASP8AP2 (Q9UKL3). The 5' end of U7 snRNA recognizes histone pre-mRNAs by base pairing with the histone downstream element located 3' of the cleavage site.

Gene Ontology: 5'-3' exoribonuclease activity (GO:0004534); nuclear histone mRNA catabolic process (GO:0071045); mRNA cleavage factor complex (GO:0005849); nucleus (GO:0005634)